Organism: Bifidobacteriaceae
Source: RegPrecise 3
Regulator type: Transcription factor
Genomes: Bifidobacterium adolescentis ATCC 15703 (6 genes); Bifidobacterium dentium Bd1 (5 genes); Bifidobacterium angulatum DSM 20098 (6 genes); Bifidobacterium gallicum DSM 20093 (2 genes)
Most common sites: CCTTCGAAAATTTCCATTT, ATATCGAAAGTTTCGAAAA, AAACCGAAACTTTCGTTCG, CGAACGAAAGTTTCGGTTT, TTTTCGAAACTTTCGATAT, AAATGGAAATTTTCGAAGG

Regulated gene orthologs, most conserved first:
- xosR (Transcriptional regulator of xylooligosacharides utilization, LacI family): 4 of 4 genomes (BAD_0424, BDP_0563, BIFANG_00034, BIFGAL_00972)
- xosA (Xylooligosacharides ABC transporter, substrate binding protein): 4 of 4 genomes (BAD_0425, BDP_0565, BIFANG_00032, BIFGAL_00973)
- xosB (Xylooligosacharides ABC transporter, permease protein 2): 3 of 4 genomes (BAD_0426, BDP_0566, BIFANG_00031)
- xosC (Xylooligosacharides ABC transporter, permease protein 2): 3 of 4 genomes (BAD_0427, BDP_0567, BIFANG_00030)
- xynB (Beta-xylosidase (EC 3.2.1.37)): 3 of 4 genomes (BAD_0428, BDP_0568, BIFANG_00029)
- PF03629 (protein of unknown function DUF303, acetylesterase putative): 2 of 4 genomes (BAD_0429, BIFANG_00028)

Regulog: XosR - Bifidobacteriaceae
Biological process: Xylooligosacharides utilization
Regulator family: LacI
